Carbetamide Pathway Map (EAWAG-BBD)

This pathway was contributed by Debora Käser, Eawag.

Carbetamide is a selective herbicide which is mostly used to control annual grasses and to supress some broadleaf weeds (Hole et al., 2000). Carbetamide belongs to the carbamate family and is among the most used pesticides in the EU (consumption > 500 t/year). In the organism it stops cellular multiplication by specific inhibition of mitosis (Crovetto et al., 2013).

In laboratory batch experiments with avtivated sludge from a membrane bioreactor, the main transfomation product was the product of enzymatic hydrolysis at the amide functional group (Helbling et al., 2010).

The following is a text-format carbetamide map. Mixed bacterial cultures from activated sludge treatment can initiate the pathway. Follow the links for more information on compounds or reactions. This map is also available in graphic (3k) format.
                       Carbetamide
Aerobic mixed culture
from activated sludge treatment
|
| carbetamide
| hydrolase
|
v
2-[(phenylcarbamoyl)oxy]propanoic acid